MFSD2A (Homo sapiens): relations recorded in Comparative Toxicogenomics Database

MFSD2A is affected by 15-acetyldeoxynivalenol [PMID 23792671]; 17beta-estradiol [PMID 20106945, 31614463]; 17beta-hydroxy-5alpha-androstan-3-one [PMID 29581250]; 2,3,7,8-tetrachlorodibenzodioxine [PMID 15034205, 19770486, 20106945, 21215274, 21724226, 26159488 and 1 more]; 2-palmitoylglycerol [PMID 37199045]; Delta(9)-tetrahydrocannabinol [PMID 29691375, 30283037]; Lactic Acid [PMID 30851411]; N-Nitrosopyrrolidine [PMID 32234424]; O-methyleugenol [PMID 32234424]; Rosiglitazone [PMID 25572481]; S-(1,2-dichlorovinyl)-L-cysteine [PMID 33725128, 35811015]; aflatoxin B1 [PMID 20106945, 27153756, 30157460]; benzo[a]pyrene [PMID 15034205, 20106945, 21715664, 24361490, 27901495, 32234424]; beta-naphthoflavone [PMID 32858204]; bisphenol A [PMID 26063408, 30245210, 30951980, 31715268]; butanal [PMID 26079696]; calcitriol [PMID 16002434, 26485663]; copper(II) sulfate [PMID 19549813]; cyclosporin A [PMID 20106945, 27989131]; dioxygen [PMID 26516004]; fenofibrate [PMID 25572481]; folic acid [PMID 24657277]; fulvestrant [PMID 31601247]; iron dichloride [PMID 35984750]; lipopolysaccharide [PMID 25613284, 35811015].
MFSD2A is affected by malathion [PMID 37047231]; melphalan [PMID 22363485]; methotrexate [PMID 24657277]; methylisothiazolinone [PMID 31629900]; nickel atom [PMID 23195993, 25583101]; obeticholic acid [PMID 27939613]; paracetamol [PMID 29067470]; pentanal [PMID 26079696]; perfluorononanoic acid [PMID 32588087]; sodium arsenite [PMID 29301061]; sunitinib [PMID 31533062]; thapsigargin [PMID 22378314]; troglitazone [PMID 25572481]; tunicamycin [PMID 22378314]; valproic acid [PMID 25716160, 29154799].